Organism: Homo sapiens
Assembly: Heterotrimer

Components:
the complex Interleukin-35 complex (CPX-25744), 1 copy
IL12RB2 (Interleukin-12 receptor subunit beta-2, UniProt Q99665), 2 copies

All protein subunits: EBI3, IL12A, IL12RB2
Evidence: biological system reconstruction evidence based on inference from background scientific knowledge used in manual assertion (ECO:0005547)
References: PMID 30681737, PMID 28959012, PMID 34788131, PMID 34093586

Complex: Interleukin-35 receptor ligand type 3 complex
Complex Portal accession: CPX-10336
Also called: NKSF1-IL27B-IL12RB2 complex

Inhibitory cytokine-receptor complex that plays a key role in immune regulation by suppressing effector T cells, Th1 cells, Th17 cells and macrophages. IL35 signals through four receptors: IL12RB2 homodimers, IL6ST homodimers, and heterodimers comprised of IL12RB2/IL6ST and IL12RB2/IL27RA. IL35 binding to IL12RB2 homodimers (this complex) induces IL12A and EBI3 transcription and the activation of the JAK-STAT pathway through JAK2/STAT4 phosphorylation. Although IL12RB2 homodimers partially mediate IL35-led immunosuppressive signalling, maximal function is effected by the IL12RB2-IL6ST heterodimer.

Gene Ontology: negative regulation of T-helper 1 type immune response (GO:0002826); receptor complex (GO:0043235); cytokine receptor activity (GO:0004896)